Reaction catalysed:
- (2E,6E)-farnesyl diphosphate = sesquithujene + diphosphate
Rhea reactions: (2E,6E)-farnesyl diphosphate = sesquithujene + diphosphate (RHEA:31991)
Cofactors recorded on its proteins: Mg(2+) (1), Mn(2+) (1)
Pathways recorded on its proteins:
- Secondary metabolite biosynthesis; terpenoid biosynthesis (1)

Swiss-Prot proteins (1 in 1 organisms):
- Zea mays (Maize): TPS5A (Q6JD70)

This is EC 4.2.3.102, sesquithujene synthase.
Other names: TPS5-Del1
Class: Lyases (EC 4.-.-.-) > Carbon-oxygen lyases (EC 4.2.-.-) > Acting on phosphates (EC 4.2.3.-)
Comments:
- The enzyme from Zea mays, variety Delprim, gives mainly sesquithujene with (S)-beta-bisabolene and (E)-beta-farnesene plus traces of other sesquiterpenoids, cf. EC 4.2.3.55 and EC 4.2.3.47.
- The exact product ratio is dependent on which metal ion is present.
